Upregulated, Spindle assembly checkpoint protein Mad2-oocyte
Key event 695, AOP-Wiki

Level of organisation: Molecular
Cell type: oocyte
Component: process deactivation of mitotic spindle assembly checkpoint (GO:1902426), object MAD2 like protein (fruit fly) (PR:Q9VNE1), action increased
Upstream events: Reduced, Maturation inducing steroid receptor signalling, oocyte
Downstream events: Increased, Chromosome misseggregation

Part of:
- Cyclooxygenase inhibition leading to reproductive dysfunction via interference with spindle assembly checkpoint (AOP 103, as key event)